eniporide
organism not stated, Comparative Toxicogenomics Database, MeSH C118397

Eniporide results in decreased activity of protein:
- SLC9A1 (PMID 12832126)
